Slc2a1: innate immunity interactions
Curated in InnateDB. Organism: Mus musculus.

Eed interacts with Slc2a1 (physical association). coimmunoprecipitation, stem cell, embryo, PMID 24457600; affinity chromatography technology, PMID 24457600